Il1r1: innate immunity interactions
Curated in InnateDB. Organism: Mus musculus.

- Gfi1 interacts with Il1r1 (physical association; Il1r1 dna). chromatin immunoprecipitation assay, natural helper lymphocyte, PMID 24141388
- Il1r1 interacts with Mir92-1 (transcriptional regulation; Mir92-1 rna, Il1r1 rna). enzymatic study, fibroblast, embryonic fibroblast cell line, PMID 23355465
- Il1r1 physically interacts with Irak1 (physical interaction). coimmunoprecipitation, fibroblast, PMID 17337443; coimmunoprecipitation, T cell, T-cell lymphoma cell, PMID 10854325; anti tag coimmunoprecipitation, kidney cell line, PMID 10854325; anti tag coimmunoprecipitation, kidney cell line, PMID 11909531
- Il1r1 physically interacts with Myd88 (physical interaction). gst pull down, kidney cell line, PMID 15004556; coimmunoprecipitation, T cell, T-cell lymphoma cell, PMID 10854325
- Il1r1 physically interacts with Tollip (physical interaction). coimmunoprecipitation, T cell, T-cell lymphoma cell, PMID 10854325
- Tirap physically interacts with Il1r1 (physical interaction). gst pull down, kidney cell line, PMID 15004556